A drug group

Class
* Neuropsychiatric agent
* DG01730  Non-selective monoamine reuptake inhibitor
* DG01728  Tricyclic antidepressant
* DG01560  Sigma receptor agonist
* DG01478  Dopamine antagonist
* DG01474  Dopamine D2-receptor antagonist
* Anti-allergic agent
* DG01557  Histamine receptor antagonist
* DG01482  Histamine receptor H1 antagonist

This drug group is Opipramol.
KEGG drug group DG00930

Members
* D08297  Opipramol (INN)
* D01477  Opipramol hydrochloride (JAN/USAN)

Comment
* ATC code: N06AA05
